Organism: Actinobacillus succinogenes (strain ATCC 55618 / DSM 22257 / CCUG 43843 / 130Z)

Sub-pathway: chorismate from D-erythrose 4-phosphate and phosphoenolpyruvate
Step 2 of 7: 3-dehydroquinate synthase, gene aroB (Asuc_0263), UniProt A6VKZ5, EC 4.2.3.4
  7-phospho-2-dehydro-3-deoxy-D-arabino-heptonate = 3-dehydroquinate + phosphate [RHEA:21968]
  Cofactors: Co(2+), Zn(2+), NAD(+)
  Location: Cytoplasm
  Evidence for the pathway: by sequence model
Step 4 of 7: Shikimate dehydrogenase (NADP(+)), gene aroE (Asuc_0337), UniProt A6VL68, EC 1.1.1.25
  shikimate + NADP(+) = 3-dehydroshikimate + NADPH + H(+) [RHEA:17737]
  Function: Involved in the biosynthesis of the chorismate, which leads to the biosynthesis of aromatic amino acids. Catalyzes the reversible NADPH linked reduction of 3-dehydroshikimate (DHSA) to yield shikimate (SA).
  Evidence for the pathway: by sequence model
Step 5 of 7: Shikimate kinase, gene aroK (Asuc_0264), UniProt A6VKZ6, EC 2.7.1.71
  shikimate + ATP = 3-phosphoshikimate + ADP + H(+) [RHEA:13121]
  Cofactors: Mg(2+)
  Location: Cytoplasm
  Evidence for the pathway: by sequence model
Step 6 of 7: 3-phosphoshikimate 1-carboxyvinyltransferase, gene aroA (Asuc_0924), UniProt A6VMU5, EC 2.5.1.19
  3-phosphoshikimate + phosphoenolpyruvate => 5-O-(1-carboxyvinyl)-3-phosphoshikimate + phosphate [RHEA:21256]
  Location: Cytoplasm
  Function: Catalyzes the transfer of the enolpyruvyl moiety of phosphoenolpyruvate (PEP) to the 5-hydroxyl of shikimate-3-phosphate (S3P) to produce enolpyruvyl shikimate-3-phosphate and inorganic phosphate.
  Evidence for the pathway: by sequence model
Step 7 of 7: Chorismate synthase, gene aroC (Asuc_0966), UniProt A6VMY7, EC 4.2.3.5
  5-O-(1-carboxyvinyl)-3-phosphoshikimate = chorismate + phosphate [RHEA:21020]
  Cofactors: FMNH2
  Function: Catalyzes the anti-1,4-elimination of the C-3 phosphate and the C-6 proR hydrogen from 5-enolpyruvylshikimate-3-phosphate (EPSP) to yield chorismate, which is the branch point compound that serves as the starting substrate for the three terminal pathways of aromatic amino acid biosynthesis. This reaction introduces a second double bond into the aromatic ring system.
  Evidence for the pathway: by sequence model

Pathway: chorismate biosynthesis (metabolic intermediate biosynthesis) in Actinobacillus succinogenes (strain ATCC 55618 / DSM 22257 / CCUG 43843 / 130Z).
